(3,5-bis((4-fluorophenyl)methylidene)-1-((1-hydroxy-2,2,5,5-tetramethyl-2,5-dihydro-1H-pyrrol-3-yl)methyl)piperidin-4-one)
Homo sapiens, Comparative Toxicogenomics Database, MeSH C541427

(3,5-bis((4-fluorophenyl)methylidene)-1-((1-hydroxy-2,2,5,5-tetramethyl-2,5-dihydro-1H-pyrrol-3-yl)methyl)piperidin-4-one) results in increased phosphorylation of protein:
- MAPK11, MAPK12, MAPK14, MAPK8, MAPK9 (PMID 37782689)

(3,5-bis((4-fluorophenyl)methylidene)-1-((1-hydroxy-2,2,5,5-tetramethyl-2,5-dihydro-1H-pyrrol-3-yl)methyl)piperidin-4-one) results in increased cleavage of protein:
- CASP3, CASP8, CASP9 (PMID 37782689)

(3,5-bis((4-fluorophenyl)methylidene)-1-((1-hydroxy-2,2,5,5-tetramethyl-2,5-dihydro-1H-pyrrol-3-yl)methyl)piperidin-4-one) results in decreased expression of protein:
- FADD, XIAP (PMID 37782689)

(3,5-bis((4-fluorophenyl)methylidene)-1-((1-hydroxy-2,2,5,5-tetramethyl-2,5-dihydro-1H-pyrrol-3-yl)methyl)piperidin-4-one) results in increased expression of protein:
- HMOX1, HSPD1 (PMID 37782689)

Interactions in context:
- SB 203580 inhibits the reaction [(3,5-bis((4-fluorophenyl)methylidene)-1-((1-hydroxy-2,2,5,5-tetramethyl-2,5-dihydro-1H-pyrrol-3-yl)methyl)piperidin-4-one) results in increased cleavage of CASP3 protein] (PMID 37782689)
- SB 203580 inhibits the reaction [(3,5-bis((4-fluorophenyl)methylidene)-1-((1-hydroxy-2,2,5,5-tetramethyl-2,5-dihydro-1H-pyrrol-3-yl)methyl)piperidin-4-one) results in increased cleavage of CASP8 protein] (PMID 37782689)
- JNK-IN-8 inhibits the reaction [(3,5-bis((4-fluorophenyl)methylidene)-1-((1-hydroxy-2,2,5,5-tetramethyl-2,5-dihydro-1H-pyrrol-3-yl)methyl)piperidin-4-one) results in increased cleavage of CASP9 protein] (PMID 37782689)
- SB 203580 inhibits the reaction [(3,5-bis((4-fluorophenyl)methylidene)-1-((1-hydroxy-2,2,5,5-tetramethyl-2,5-dihydro-1H-pyrrol-3-yl)methyl)piperidin-4-one) results in increased cleavage of CASP9 protein] (PMID 37782689)

Effects on cell and tissue processes:
- (3,5-bis((4-fluorophenyl)methylidene)-1-((1-hydroxy-2,2,5,5-tetramethyl-2,5-dihydro-1H-pyrrol-3-yl)methyl)piperidin-4-one) results in increased negative regulation of mitotic cell cycle phase transition, in Liver, Cell Line, Tumor (PMID 37782689)
- (3,5-bis((4-fluorophenyl)methylidene)-1-((1-hydroxy-2,2,5,5-tetramethyl-2,5-dihydro-1H-pyrrol-3-yl)methyl)piperidin-4-one) results in increased positive regulation of apoptotic process, in Liver, Cell Line, Tumor (PMID 37782689)
